Kinetic measurements of one enzymatic reaction
Ricinus communis: acyl-[acyl-carrier-protein] desaturase (EC 1.14.19.2).
  forward direction; recombinant; pH 7.8, 22 °C; concentration(unknown compound) 5e-05 M, concentration(Reduced ferredoxin) 5e-05 M, kcat 6.1 ± 0.5 s^-1, concentration(Stearoyl-[acyl-carrier protein]) 0.00015 M
  forward direction; recombinant; pH 7.8, 22 °C; kcat 4.2 ± 1.5 s^-1, concentration(Reduced ferredoxin) 0.0001 M, concentration(unknown compound) 5e-05 M, concentration(Stearoyl-[acyl-carrier protein]) 0.00015 M
  forward direction; recombinant; pH 7.8, 22 °C; concentration(unknown compound) 5e-05 M, kcat 3.2 ± 1.4 s^-1, concentration(Stearoyl-[acyl-carrier protein]) 0.00015 M, concentration(Reduced ferredoxin) 0.0002 M

Reaction: O2 + 2 Reduced ferredoxin + Stearoyl-[acyl-carrier protein] <-> 2 H2O + 2 Oxidized ferredoxin + Oleoyl-[acyl-carrier protein] (SABIO-RK)
MetaNetX Reaction: MNXR148128
MetaCyc Reaction: RXN-7903